Left side:
- dodecanoate: CHEBI:18262; formula C12H23O2, charge -1; SMILES CCCCCCCCCCCC(=O)[O-]
- NADH [NADH(2−)]: CHEBI:57945; formula C21H27N7O14P2, charge -2; SMILES NC(=O)C1=CN([C@@H]2O[C@H](COP(=O)([O-])OP(=O)([O-])OC[C@H]3O[C@@H](n4cnc5c(N)ncnc54)[C@H](O)[C@@H]3O)[C@@H](O)[C@H]2O)C=CC1
- 2 x H(+) [hydron]: CHEBI:15378; formula H, charge 1; SMILES [H+]
Right side:
- dodecanal: CHEBI:27836; formula C12H24O, charge 0; SMILES CCCCCCCCCCCC=O
- NAD(+) [NAD(1−)]: CHEBI:57540; formula C21H26N7O14P2, charge -1; SMILES NC(=O)c1ccc[n+]([C@@H]2O[C@H](COP(=O)([O-])OP(=O)([O-])OC[C@H]3O[C@@H](n4cnc5c(N)ncnc54)[C@H](O)[C@@H]3O)[C@@H](O)[C@H]2O)c1
- H2O [water]: CHEBI:15377; formula H2O, charge 0; SMILES O
Reaction SMILES (left to right): CCCCCCCCCCCC(=O)[O-].NC(=O)C1=CN([C@@H]2O[C@H](COP(=O)([O-])OP(=O)([O-])OC[C@H]3O[C@@H](N4C=NC5=C4N=CN=C5N)[C@H](O)[C@@H]3O)[C@@H](O)[C@H]2O)C=CC1.[H+].[H+]>>[H]C(=O)CCCCCCCCCCC.NC(=O)C1=CC=C[N+]([C@@H]2O[C@H](COP(=O)([O-])OP(=O)([O-])OC[C@H]3O[C@@H](N4C=NC5=C4N=CN=C5N)[C@H](O)[C@@H]3O)[C@@H](O)[C@H]2O)=C1.[H]O[H]
Status: approved, chemically balanced.

Enzymes curated in Swiss-Prot (20 proteins, 12 organisms):
- Homo sapiens (Human): ALDH1A1, Aldehyde dehydrogenase 1A1 (P00352; physiological direction left-to-right; experimental; PMID:36966166); ALDH3A1, Aldehyde dehydrogenase 3A1 (P30838; physiological direction right-to-left; experimental; PMID:36966166); ALDH3A2, Aldehyde dehydrogenase family 3 member A2 (P51648; experimental; PMID:18035827, PMID:25047030)
- Bos taurus (Bovine): ALDH3A1, Aldehyde dehydrogenase 3A1 (P30907; physiological direction right-to-left; by similarity); ALDH1A1, Aldehyde dehydrogenase 1A1 (P48644; physiological direction left-to-right; by similarity)
- Canis lupus familiaris (Dog) (Canis familiaris): ALDH3A1, Aldehyde dehydrogenase 3A1 (A3RF36; physiological direction right-to-left; by similarity)
- Equus caballus (Horse): ALDH1A1, Aldehyde dehydrogenase 1A1 (P15437; physiological direction left-to-right; by similarity)
- Gallus gallus (Chicken): ALDH1A1, Aldehyde dehydrogenase 1A1 (P27463; physiological direction left-to-right; by similarity)
- Macaca fascicularis (Crab-eating macaque) (Cynomolgus monkey): ALDH3A2, Aldehyde dehydrogenase family 3 member A2 (Q60HH8; by similarity); ALDH1A1, Aldehyde dehydrogenase 1A1 (Q8HYE4; physiological direction left-to-right; by similarity)
- Mesocricetus auratus (Golden hamster): ALDH1A1, Aldehyde dehydrogenase 1A1 (P86886; physiological direction left-to-right; by similarity)
- Mus musculus (Mouse): Aldh1a1, Aldehyde dehydrogenase 1A1 (P24549; physiological direction left-to-right; by similarity); Aldh3a1, Aldehyde dehydrogenase 3A1 (P47739; physiological direction right-to-left; by similarity); Aldh3a2, Aldehyde dehydrogenase family 3 member A2 (P47740; by similarity)
- Oryctolagus cuniculus (Rabbit): ALDH1A1, Aldehyde dehydrogenase 1A1 (Q8MI17; physiological direction left-to-right; by similarity)
- Ovis aries (Sheep): ALDH1A1, Aldehyde dehydrogenase 1A1 (P51977; physiological direction left-to-right; by similarity)
- Pongo abelii (Sumatran orangutan) (Pongo pygmaeus abelii): ALDH3A2, Aldehyde dehydrogenase family 3 member A2 (Q5RF60; by similarity)
- Rattus norvegicus (Rat): Aldh3a1, Aldehyde dehydrogenase 3A1 (P11883; physiological direction right-to-left; by similarity); Aldh3a2, Aldehyde dehydrogenase family 3 member A2 (P30839; by similarity); Aldh1a1, Aldehyde dehydrogenase 1A1 (P51647; physiological direction left-to-right; by similarity)

Literature: PMID:18035827, PMID:25047030

These participants make up RHEA:44168: dodecanoate + NADH + 2 H(+) = dodecanal + NAD(+) + H2O
Gene Ontology function: GO:0052814 medium-chain fatty aldehyde dehydrogenase (NAD+) activity
Cross-references: MetaCyc RXN-16654
Specific form of: a medium-chain fatty aldehyde + NAD(+) + H2O = a medium-chain fatty acid + NADH + 2 H(+) (RHEA:69763)
